Organism: Escherichia coli K-12 MG1655
General function: viral entry into host cell
Specific function: Integrase is necessary for integration of the phage into the host genome by site-specific recombination. In conjunction with excisionase, integrase is also necessary for excision of the prophage from the host genome.

Gene Ontology
Function: DNA binding; DNA integration; DNA recombination; establishment of integrated proviral latency; viral entry into host cell

Protein: Putative prophage CPZ-55 integrase (intZ, b2442, UniProt P76542)